Caption: Summary of metabolite classification in metabolomics. (a) Blank vs. model (AD rat) differential metabolites. (b) Sc-At vs. model differential metabolites. The grey circle represents the metabolites with reduced content, the yellow circle represents the metabolites with increased content, the orange circle represents the pathway, the brown hexagon represents the category to which they belong, and the purple triangle represents the subgroup to which they belong.
Paper: Explore the Therapeutic Composition and Mechanism of Schisandra chinensis-Acorus tatarinowii Schott on Alzheimer's Disease by Using an Integrated Approach on Chemical Profile, Network Pharmacology, and UPLC-QTOF/MS-Based Metabolomics Analysis. Jian Chen, et al. Oxid Med Cell Longev. 2022;2022:6362617. PMC9293517, F7
Pathway figure: Explore the Therapeutic Composition and Mechanism of Schisandra chinensis-Acorus tatarinowii Schott on Alzheimer's Disease by Using an Integrated Approach on Chemical Profile, Network Pharmacology, and UPLC-QTOF/MS-Based Metabolomics Analysis
